MNXR170653: reaction in the MetaNetX namespace

Reaction: (9Z,12Z,15Z-octadecatrienoyl)-sn-glycero-3-phosphocholine + CoA = (9Z,12Z,15Z)-octadecatrienoyl-CoA + sn-glycerol 3-phosphocholine
Not balanced or not checked.

The same reaction in each source database:
- Rhea 56164: (9Z,12Z,15Z)-octadecatrienoyl-CoA + sn-glycerol 3-phosphocholine = (9Z,12Z,15Z-octadecatrienoyl)-sn-glycero-3-phosphocholine + CoA
